EC 4.2.1.1: carbonic anhydrase (BRENDA) (part 5 of 30)
Reaction: H2CO3 = CO2 + H2O

Scozzafava, A.; Banciu, M.D.; Popescu, A.; Supuran, C.T. Carbonic anhydrase inhibitors: Inhibition of isozymes I, II and IV by sulfamide and sulfamic acid derivatives (2000), J. Enzyme Inhib., 15, 443-453.
Organisms: Bos taurus, Homo sapiens
Ki: 0.0001 mM for (4-nitrophenyl)sulfonylsulfamic acid (pH 7.4, 25°C, isozyme hCA I) [Homo sapiens]; 0.0001 mM for [4-[(tert-butoxycarbonyl)amino]phenyl]sulfonylsulfamic acid (pH 7.4, 25°C, isozyme hCA II) [Homo sapiens]; 0.0001 mM for (2,5-dichlorophenyl)sulfonylsulfamic acid (pH 7.4, 25°C, isozyme hCA II) [Homo sapiens]; 0.0001 mM for [3-[(tert-butoxycarbonyl)amino]-4-hydroperoxyphenyl]sulfonylsulfamic acid (pH 7.4, 25°C, isozyme hCA II) [Homo sapiens]; 0.0002 mM for (3-nitrophenyl)sulfonylsulfamic acid (pH 7.4, 25°C, isozyme hCA I) [Homo sapiens]; 0.0002 mM for [4-(acetylamino)phenyl]sulfonylsulfamic acid (pH 7.4, 25°C, isozyme hCA II) [Homo sapiens]; 0.0002 mM for [3-(trifluoromethyl)phenyl]sulfonylsulfamic acid (pH 7.4, 25°C, isozyme hCA II) [Homo sapiens]; 0.0003 mM for [[(4-fluorophenyl)sulfonyl]amino]carbonylsulfamic acid (pH 7.4, 25°C, isozyme bCA IV) [Bos taurus]; 0.0003 mM for [[(2-methylphenyl)sulfonyl]amino]carbonylsulfamic acid (pH 7.4, 25°C, isozyme bCA IV) [Bos taurus]; 0.0003 mM for (3,5-dichloro-2-hydroxyphenyl)sulfonylsulfamic acid (pH 7.4, 25°C, isozyme hCA I) [Homo sapiens]; 0.0003 mM for (3-chloro-4-nitrophenyl)sulfonylsulfamic acid (pH 7.4, 25°C, isozyme hCA II) [Homo sapiens]; 0.0004 mM for [[(4-chlorophenyl)sulfonyl]amino]carbonylsulfamic acid (pH 7.4, 25°C, isozyme bCA IV) [Bos taurus]; 0.0004 mM for (2,4,6-triisopropylphenyl)sulfonylsulfamic acid (pH 7.4, 25°C, isozyme hCA I) [Homo sapiens]; 0.0004 mM for (4-nitrophenyl)sulfonylsulfamic acid (pH 7.4, 25°C, isozyme hCA II) [Homo sapiens]; 0.0005 mM for 4-[(sulfoamino)sulfonyl]benzoic acid (pH 7.4, 25°C, isozyme bCA IV) [Bos taurus]; 0.0005 mM for (3-nitrophenyl)sulfonylsulfamic acid (pH 7.4, 25°C, isozyme hCA II) [Homo sapiens]; 0.0005 mM for (3,5-dichloro-2-hydroxyphenyl)sulfonylsulfamic acid (pH 7.4, 25°C, isozyme hCA II) [Homo sapiens]; 0.0006 mM for [[(4-methylphenyl)sulfonyl]amino]carbonylsulfamic acid (pH 7.4, 25°C, isozyme bCA IV) [Bos taurus]; 0.0007 mM for 3-[(sulfoamino)sulfonyl]benzoic acid (pH 7.4, 25°C, isozyme bCA IV) [Bos taurus]; 0.0007 mM for tert-butyl 5-[[(aminosulfonyl)amino]sulfonyl]-2-hydroperoxyphenylcarbamate (pH 7.4, 25°C, isozyme hCA I) [Homo sapiens]; 0.0007 mM for 4-[[(aminosulfonyl)amino]sulfonyl]benzoic acid (pH 7.4, 25°C, isozyme hCA II) [Homo sapiens]; 0.0007 mM for [[(2-methylphenyl)sulfonyl]amino]carbonylsulfamic amide (pH 7.4, 25°C, isozyme hCA II) [Homo sapiens]; 0.0008 mM for (pentafluorophenyl)sulfonylsulfamic acid (pH 7.4, 25°C, isozyme bCA IV) [Bos taurus]; 0.0008 mM for [3-[(tert-butoxycarbonyl)amino]phenyl]sulfonylsulfamic acid (pH 7.4, 25°C, isozyme hCA I) [Homo sapiens]; 0.0008 mM for (2,4,6-tripropylphenyl)sulfonylsulfamic acid (pH 7.4, 25°C, isozyme hCA I) [Homo sapiens]; 0.0008 mM for N-(aminosulfonyl)-3,5-dichloro-2-hydroxybenzenesulfonamide (pH 7.4, 25°C, isozyme hCA I) [Homo sapiens]; 0.0008 mM for tert-butyl 3-[[(aminosulfonyl)amino]sulfonyl]phenylcarbamate (pH 7.4, 25°C, isozyme hCA I) [Homo sapiens]; 0.0008 mM for tert-butyl 5-[[(aminosulfonyl)amino]sulfonyl]-2-hydroperoxyphenylcarbamate (pH 7.4, 25°C, isozyme hCA II) [Homo sapiens]; 0.0008 mM for 3-[[(aminosulfonyl)amino]sulfonyl]benzoic acid (pH 7.4, 25°C, isozyme hCA II) [Homo sapiens]; 0.0008 mM for [[(4-chlorophenyl)sulfonyl]amino]carbonylsulfamic amide (pH 7.4, 25°C, isozyme hCA II) [Homo sapiens]; 0.0009 mM for (2,5-dichlorophenyl)sulfonylsulfamic acid (pH 7.4, 25°C, isozyme bCA IV) [Bos taurus]; 0.0009 mM for 4-[[(aminosulfonyl)amino]sulfonyl]benzoic acid (pH 7.4, 25°C, isozyme bCA IV) [Bos taurus]; 0.0009 mM for [[(2-methylphenyl)sulfonyl]amino]carbonylsulfamic amide (pH 7.4, 25°C, isozyme bCA IV) [Bos taurus]; 0.0009 mM for (2-nitrophenyl)sulfonylsulfamic acid (pH 7.4, 25°C, isozyme hCA I) [Homo sapiens]; 0.0009 mM for tert-butyl 4-[[(aminosulfonyl)amino]sulfonyl]phenylcarbamate (pH 7.4, 25°C, isozyme hCA I) [Homo sapiens]; 0.0009 mM for N-(aminosulfonyl)-3-(trifluoromethyl)benzenesulfonamide (pH 7.4, 25°C, isozyme hCA I) [Homo sapiens]; 0.0009 mM for N-(aminosulfonyl)-2,5-dichlorobenzenesulfonamide (pH 7.4, 25°C, isozyme hCA I) [Homo sapiens]
Ki: 0.0009 mM for N-(aminosulfonyl)-3,5-dichloro-2-hydroxybenzenesulfonamide (pH 7.4, 25°C, isozyme hCA II) [Homo sapiens]; 0.0009 mM for [[(4-fluorophenyl)sulfonyl]amino]carbonylsulfamic amide (pH 7.4, 25°C, isozyme hCA II) [Homo sapiens]; 0.001 mM for 3-[[(aminosulfonyl)amino]sulfonyl]benzoic acid (pH 7.4, 25°C, isozyme bCA IV) [Bos taurus]; 0.001 mM for N-(4-[[(aminosulfonyl)amino]sulfonyl]phenyl)acetamide (pH 7.4, 25°C, isozyme hCA I) [Homo sapiens]; 0.001 mM for N-(aminosulfonyl)-2,4,6-triisopropylbenzenesulfonamide (pH 7.4, 25°C, isozyme hCA I) [Homo sapiens]; 0.001 mM for [3-[(tert-butoxycarbonyl)amino]phenyl]sulfonylsulfamic acid (pH 7.4, 25°C, isozyme hCA II) [Homo sapiens]; 0.001 mM for tert-butyl 3-[[(aminosulfonyl)amino]sulfonyl]phenylcarbamate (pH 7.4, 25°C, isozyme hCA II) [Homo sapiens]; 0.0011 mM for [[(4-chlorophenyl)sulfonyl]amino]carbonylsulfamic amide (pH 7.4, 25°C, isozyme bCA IV) [Bos taurus]; 0.0011 mM for N-(aminosulfonyl)-1,1,2,2,3,3,4,4,5,5,6,6,7,7,8,8,8-heptadecafluorooctane-1-sulfonamide (pH 7.4, 25°C, isozyme hCA I) [Homo sapiens]; 0.0011 mM for N-(aminosulfonyl)-3-chloro-4-nitrobenzenesulfonamide (pH 7.4, 25°C, isozyme hCA I) [Homo sapiens]; 0.0011 mM for N-(4-[[(aminosulfonyl)amino]sulfonyl]phenyl)acetamide (pH 7.4, 25°C, isozyme hCA II) [Homo sapiens]; 0.0011 mM for [[(4-methylphenyl)sulfonyl]amino]carbonylsulfamic amide (pH 7.4, 25°C, isozyme hCA II) [Homo sapiens]; 0.0012 mM for [4-[(tert-butoxycarbonyl)amino]phenyl]sulfonylsulfamic acid (pH 7.4, 25°C, isozyme bCA IV) [Bos taurus]; 0.0012 mM for [3-[(tert-butoxycarbonyl)amino]-4-hydroperoxyphenyl]sulfonylsulfamic acid (pH 7.4, 25°C, isozyme bCA IV) [Bos taurus]; 0.0012 mM for [[(4-fluorophenyl)sulfonyl]amino]carbonylsulfamic amide (pH 7.4, 25°C, isozyme bCA IV) [Bos taurus]; 0.0012 mM for N-(aminosulfonyl)-2,4,6-tripropylbenzenesulfonamide (pH 7.4, 25°C, isozyme hCA I) [Homo sapiens]; 0.0012 mM for 2-naphthylsulfonylsulfamic acid (pH 7.4, 25°C, isozyme hCA I) [Homo sapiens]; 0.0012 mM for (2-nitrophenyl)sulfonylsulfamic acid (pH 7.4, 25°C, isozyme hCA II) [Homo sapiens]; 0.0012 mM for tert-butyl 4-[[(aminosulfonyl)amino]sulfonyl]phenylcarbamate (pH 7.4, 25°C, isozyme hCA II) [Homo sapiens]; 0.0012 mM for N-(aminosulfonyl)-2,3,4,5,6-pentafluorobenzenesulfonamide (pH 7.4, 25°C, isozyme hCA II) [Homo sapiens]; 0.0012 mM for N-(aminosulfonyl)-2,4,6-triisopropylbenzenesulfonamide (pH 7.4, 25°C, isozyme hCA II) [Homo sapiens]; 0.0014 mM for [[(4-methylphenyl)sulfonyl]amino]carbonylsulfamic amide (pH 7.4, 25°C, isozyme bCA IV) [Bos taurus]; 0.0014 mM for N-(aminosulfonyl)-4-nitrobenzenesulfonamide (pH 7.4, 25°C, isozyme hCA I) [Homo sapiens]; 0.0014 mM for N-[(1E)-(3-nitrophenyl)methylene]sulfamide (pH 7.4, 25°C, isozyme hCA II) [Homo sapiens]; 0.0015 mM for [4-(acetylamino)phenyl]sulfonylsulfamic acid (pH 7.4, 25°C, isozyme bCA IV) [Bos taurus]; 0.0015 mM for [3-(trifluoromethyl)phenyl]sulfonylsulfamic acid (pH 7.4, 25°C, isozyme bCA IV) [Bos taurus]; 0.0015 mM for 1-naphthylsulfonylsulfamic acid (pH 7.4, 25°C, isozyme hCA I) [Homo sapiens]; 0.0015 mM for N-(aminosulfonyl)-4-nitrobenzenesulfonamide (pH 7.4, 25°C, isozyme hCA II) [Homo sapiens]; 0.0015 mM for N-(aminosulfonyl)-2,5-dichlorobenzenesulfonamide (pH 7.4, 25°C, isozyme hCA II) [Homo sapiens]; 0.0015 mM for (2,4,6-triisopropylphenyl)sulfonylsulfamic acid (pH 7.4, 25°C, isozyme hCA II) [Homo sapiens]; 0.0015 mM for N-[(1E)-(4-nitrophenyl)methylene]sulfamide (pH 7.4, 25°C, isozyme hCA II) [Homo sapiens]; 0.0016 mM for tert-butyl 3-[[(aminosulfonyl)amino]sulfonyl]phenylcarbamate (pH 7.4, 25°C, isozyme bCA IV) [Bos taurus]; 0.0016 mM for N-(aminosulfonyl)-3-nitrobenzenesulfonamide (pH 7.4, 25°C, isozyme hCA I) [Homo sapiens]; 0.0016 mM for N-(aminosulfonyl)-3-(trifluoromethyl)benzenesulfonamide (pH 7.4, 25°C, isozyme hCA II) [Homo sapiens]; 0.0017 mM for N-(aminosulfonyl)-2-nitrobenzenesulfonamide (pH 7.4, 25°C, isozyme hCA I) [Homo sapiens]; 0.0017 mM for N-(aminosulfonyl)-2,4,6-tripropylbenzenesulfonamide (pH 7.4, 25°C, isozyme hCA II) [Homo sapiens]
Ki: 0.0018 mM for N-(aminosulfonyl)-2,3,4,5,6-pentafluorobenzenesulfonamide (pH 7.4, 25°C, isozyme bCA IV) [Bos taurus]; 0.0018 mM for (heptadecafluorooctyl)sulfonylsulfamic acid (pH 7.4, 25°C, isozyme hCA I) [Homo sapiens]; 0.0018 mM for (4-acetylphenyl)sulfonylsulfamic acid (pH 7.4, 25°C, isozyme hCA I) [Homo sapiens]; 0.0019 mM for N-(aminosulfonyl)-3-nitrobenzenesulfonamide (pH 7.4, 25°C, isozyme hCA II) [Homo sapiens]; 0.002 mM for (3-chloro-4-nitrophenyl)sulfonylsulfamic acid (pH 7.4, 25°C, isozyme bCA IV) [Bos taurus]; 0.002 mM for N-(4-[[(aminosulfonyl)amino]sulfonyl]phenyl)acetamide (pH 7.4, 25°C, isozyme bCA IV) [Bos taurus]; 0.002 mM for tert-butyl 4-[[(aminosulfonyl)amino]sulfonyl]phenylcarbamate (pH 7.4, 25°C, isozyme bCA IV) [Bos taurus]; 0.002 mM for N-(aminosulfonyl)-1,1,2,2,3,3,4,4,4-nonafluorobutane-1-sulfonamide (pH 7.4, 25°C, isozyme hCA I) [Homo sapiens]; 0.002 mM for [5-(dimethylamino)-1-naphthyl]sulfonylsulfamic acid (pH 7.4, 25°C, isozyme hCA I) [Homo sapiens]; 0.002 mM for quinolin-8-ylsulfonylsulfamic acid (pH 7.4, 25°C, isozyme hCA I) [Homo sapiens]; 0.002 mM for N-(aminosulfonyl)-2-nitrobenzenesulfonamide (pH 7.4, 25°C, isozyme hCA II) [Homo sapiens]; 0.002 mM for N-(aminosulfonyl)-3-chloro-4-nitrobenzenesulfonamide (pH 7.4, 25°C, isozyme hCA II) [Homo sapiens]; 0.0021 mM for (3,5-dichloro-2-hydroxyphenyl)sulfonylsulfamic acid (pH 7.4, 25°C, isozyme bCA IV) [Bos taurus]; 0.0021 mM for N-(aminosulfonyl)-3,5-dichloro-2-hydroxybenzenesulfonamide (pH 7.4, 25°C, isozyme bCA IV) [Bos taurus]; 0.0021 mM for (2,4,6-tripropylphenyl)sulfonylsulfamic acid (pH 7.4, 25°C, isozyme hCA II) [Homo sapiens]; 0.0022 mM for [(7,7-dimethylbicyclo[2.2.1]hept-1-yl)methyl]sulfonylsulfamic acid (pH 7.4, 25°C, isozyme hCA I) [Homo sapiens]; 0.0024 mM for tert-butyl 5-[[(aminosulfonyl)amino]sulfonyl]-2-hydroperoxyphenylcarbamate (pH 7.4, 25°C, isozyme bCA IV) [Bos taurus]; 0.0024 mM for thien-2-ylsulfonylsulfamic acid (pH 7.4, 25°C, isozyme hCA I) [Homo sapiens]; 0.0025 mM for 4-acetyl-N-(aminosulfonyl)benzenesulfonamide (pH 7.4, 25°C, isozyme hCA I) [Homo sapiens]; 0.0026 mM for N-(aminosulfonyl)-3-(trifluoromethyl)benzenesulfonamide (pH 7.4, 25°C, isozyme bCA IV) [Bos taurus]; 0.003 mM for (4-nitrophenyl)sulfonylsulfamic acid (pH 7.4, 25°C, isozyme bCA IV) [Bos taurus]; 0.003 mM for N-(aminosulfonyl)-3-chloro-4-nitrobenzenesulfonamide (pH 7.4, 25°C, isozyme bCA IV) [Bos taurus]; 0.003 mM for (2,4,6-triisopropylphenyl)sulfonylsulfamic acid (pH 7.4, 25°C, isozyme bCA IV) [Bos taurus]; 0.003 mM for (nonafluorobutyl)sulfonylsulfamic acid (pH 7.4, 25°C, isozyme hCA I) [Homo sapiens]; 0.003 mM for (4-methoxyphenyl)sulfonylsulfamic acid (pH 7.4, 25°C, isozyme hCA I) [Homo sapiens]; 0.003 mM for N-(aminosulfonyl)naphthalene-1-sulfonamide (pH 7.4, 25°C, isozyme hCA I) [Homo sapiens]; 0.003 mM for N-(aminosulfonyl)-5-(dimethylamino)naphthalene-1-sulfonamide (pH 7.4, 25°C, isozyme hCA I) [Homo sapiens]; 0.0032 mM for N-(aminosulfonyl)-2,5-dichlorobenzenesulfonamide (pH 7.4, 25°C, isozyme bCA IV) [Bos taurus]; 0.0032 mM for 1-naphthylsulfonylsulfamic acid (pH 7.4, 25°C, isozyme hCA II) [Homo sapiens]; 0.0033 mM for [(7,7-dimethylbicyclo[2.2.1]hept-1-yl)methyl]sulfonylsulfamic acid (pH 7.4, 25°C, isozyme hCA II) [Homo sapiens]; 0.0034 mM for 2-naphthylsulfonylsulfamic acid (pH 7.4, 25°C, isozyme hCA II) [Homo sapiens]; 0.0035 mM for N-(aminosulfonyl)-2,4,6-triisopropylbenzenesulfonamide (pH 7.4, 25°C, isozyme bCA IV) [Bos taurus]; 0.0035 mM for quinolin-8-ylsulfonylsulfamic acid (pH 7.4, 25°C, isozyme hCA II) [Homo sapiens]; 0.0036 mM for (4-acetylphenyl)sulfonylsulfamic acid (pH 7.4, 25°C, isozyme hCA II) [Homo sapiens]; 0.0036 mM for 4-acetyl-N-(aminosulfonyl)benzenesulfonamide (pH 7.4, 25°C, isozyme hCA II) [Homo sapiens]; 0.0036 mM for thien-2-ylsulfonylsulfamic acid (pH 7.4, 25°C, isozyme hCA II) [Homo sapiens]; 0.0039 mM for N-(aminosulfonyl)-2,4,6-tripropylbenzenesulfonamide (pH 7.4, 25°C, isozyme bCA IV) [Bos taurus]; 0.004 mM for (3-nitrophenyl)sulfonylsulfamic acid (pH 7.4, 25°C, isozyme bCA IV) [Bos taurus]
Ki: 0.004 mM for (2-nitrophenyl)sulfonylsulfamic acid (pH 7.4, 25°C, isozyme bCA IV) [Bos taurus]; 0.004 mM for N-(aminosulfonyl)-4-methoxybenzenesulfonamide (pH 7.4, 25°C, isozyme hCA I) [Homo sapiens]; 0.004 mM for N-(aminosulfonyl)naphthalene-2-sulfonamide (pH 7.4, 25°C, isozyme hCA I) [Homo sapiens]; 0.004 mM for N-(aminosulfonyl)thiophene-2-sulfonamide (pH 7.4, 25°C, isozyme hCA I) [Homo sapiens]; 0.0041 mM for [5-(dimethylamino)-1-naphthyl]sulfonylsulfamic acid (pH 7.4, 25°C, isozyme hCA II) [Homo sapiens]; 0.005 mM for N-(aminosulfonyl)-3-nitrobenzenesulfonamide (pH 7.4, 25°C, isozyme bCA IV) [Bos taurus]; 0.005 mM for (2,4,6-tripropylphenyl)sulfonylsulfamic acid (pH 7.4, 25°C, isozyme bCA IV) [Bos taurus]; 0.005 mM for N-(aminosulfonyl)quinoline-8-sulfonamide (pH 7.4, 25°C, isozyme hCA I) [Homo sapiens]; 0.005 mM for N-(aminosulfonyl)-1-(7,7-dimethylbicyclo[2.2.1]hept-1-yl)methanesulfonamide (pH 7.4, 25°C, isozyme hCA I) [Homo sapiens]; 0.006 mM for N-(aminosulfonyl)-4-nitrobenzenesulfonamide (pH 7.4, 25°C, isozyme bCA IV) [Bos taurus]; 0.006 mM for N-(aminosulfonyl)-2-nitrobenzenesulfonamide (pH 7.4, 25°C, isozyme bCA IV) [Bos taurus]; 0.006 mM for [(7,7-dimethylbicyclo[2.2.1]hept-1-yl)methyl]sulfonylsulfamic acid (pH 7.4, 25°C, isozyme bCA IV) [Bos taurus]; 0.006 mM for N-(aminosulfonyl)thiophene-2-sulfonamide (pH 7.4, 25°C, isozyme hCA II) [Homo sapiens]; 0.007 mM for thien-2-ylsulfonylsulfamic acid (pH 7.4, 25°C, isozyme bCA IV) [Bos taurus]; 0.007 mM for N-(4-[(E)-[(aminosulfonyl)imino]methyl]phenyl)acetamide (pH 7.4, 25°C, isozyme hCA I) [Homo sapiens]; 0.007 mM for (heptadecafluorooctyl)sulfonylsulfamic acid (pH 7.4, 25°C, isozyme hCA II) [Homo sapiens]; 0.007 mM for N-(aminosulfonyl)quinoline-8-sulfonamide (pH 7.4, 25°C, isozyme hCA II) [Homo sapiens]; 0.007 mM for N-(aminosulfonyl)-1-(7,7-dimethylbicyclo[2.2.1]hept-1-yl)methanesulfonamide (pH 7.4, 25°C, isozyme hCA II) [Homo sapiens]; 0.008 mM for [5-(dimethylamino)-1-naphthyl]sulfonylsulfamic acid (pH 7.4, 25°C, isozyme bCA IV) [Bos taurus]; 0.008 mM for quinolin-8-ylsulfonylsulfamic acid (pH 7.4, 25°C, isozyme bCA IV) [Bos taurus]; 0.008 mM for N-[(1E)-[4-(dimethylamino)phenyl]methylene]sulfamide (pH 7.4, 25°C, isozyme bCA IV) [Bos taurus]; 0.008 mM for N-[(1E)-thien-2-ylmethylene]sulfamide (pH 7.4, 25°C, isozyme hCA I) [Homo sapiens]; 0.008 mM for N-[(1E)-[4-(dimethylamino)phenyl]methylene]sulfamide (pH 7.4, 25°C, isozyme hCA I) [Homo sapiens]; 0.008 mM for N-(aminosulfonyl)-1,1,2,2,3,3,4,4,5,5,6,6,7,7,8,8,8-heptadecafluorooctane-1-sulfonamide (pH 7.4, 25°C, isozyme hCA II) [Homo sapiens]; 0.008 mM for N-(aminosulfonyl)naphthalene-1-sulfonamide (pH 7.4, 25°C, isozyme hCA II) [Homo sapiens]; 0.009 mM for 1-naphthylsulfonylsulfamic acid (pH 7.4, 25°C, isozyme bCA IV) [Bos taurus]; 0.009 mM for 2-naphthylsulfonylsulfamic acid (pH 7.4, 25°C, isozyme bCA IV) [Bos taurus]; 0.009 mM for N-(aminosulfonyl)-1-(7,7-dimethylbicyclo[2.2.1]hept-1-yl)methanesulfonamide (pH 7.4, 25°C, isozyme bCA IV) [Bos taurus]; 0.009 mM for (4-iodophenyl)sulfonylsulfamic acid (pH 7.4, 25°C, isozyme hCA I) [Homo sapiens]; 0.009 mM for N-[(1E)-(5-methylthien-2-yl)methylene]sulfamide (pH 7.4, 25°C, isozyme hCA I) [Homo sapiens]; 0.009 mM for N-[(1E)-(3,4,5-trimethoxyphenyl)methylene]sulfamide (pH 7.4, 25°C, isozyme hCA I) [Homo sapiens]; 0.009 mM for N-(aminosulfonyl)naphthalene-2-sulfonamide (pH 7.4, 25°C, isozyme hCA II) [Homo sapiens]; 0.01 mM for [3-[(tert-butoxycarbonyl)amino]phenyl]sulfonylsulfamic acid (pH 7.4, 25°C, isozyme bCA IV) [Bos taurus]; 0.01 mM for (4-acetylphenyl)sulfonylsulfamic acid (pH 7.4, 25°C, isozyme bCA IV) [Bos taurus]; 0.01 mM for 4-acetyl-N-(aminosulfonyl)benzenesulfonamide (pH 7.4, 25°C, isozyme bCA IV) [Bos taurus]; 0.01 mM for N-(aminosulfonyl)naphthalene-1-sulfonamide (pH 7.4, 25°C, isozyme bCA IV) [Bos taurus]; 0.01 mM for N-(aminosulfonyl)naphthalene-2-sulfonamide (pH 7.4, 25°C, isozyme bCA IV) [Bos taurus]; 0.01 mM for N-(aminosulfonyl)-5-(dimethylamino)naphthalene-1-sulfonamide (pH 7.4, 25°C, isozyme bCA IV) [Bos taurus]
Ki: 0.01 mM for N-(aminosulfonyl)thiophene-2-sulfonamide (pH 7.4, 25°C, isozyme bCA IV) [Bos taurus]; 0.01 mM for N-(aminosulfonyl)quinoline-8-sulfonamide (pH 7.4, 25°C, isozyme bCA IV) [Bos taurus]; 0.01 mM for N-[(1E)-thien-2-ylmethylene]sulfamide (pH 7.4, 25°C, isozyme bCA IV) [Bos taurus]; 0.01 mM for N-[(1E)-(5-methylthien-2-yl)methylene]sulfamide (pH 7.4, 25°C, isozyme bCA IV) [Bos taurus]; 0.01 mM for N-[(1E)-(1-methyl-1H-pyrrol-2-yl)methylene]sulfamide (pH 7.4, 25°C, isozyme bCA IV) [Bos taurus]; 0.01 mM for N-[(1E)-phenylmethylene]sulfamide (pH 7.4, 25°C, isozyme bCA IV) [Bos taurus]; 0.01 mM for N-[(1E)-(4-methylphenyl)methylene]sulfamide (pH 7.4, 25°C, isozyme bCA IV) [Bos taurus]; 0.01 mM for N-[(1E)-(4-methoxyphenyl)methylene]sulfamide (pH 7.4, 25°C, isozyme bCA IV) [Bos taurus]; 0.01 mM for N-[(1E)-(3,4,5-trimethoxyphenyl)methylene]sulfamide (pH 7.4, 25°C, isozyme bCA IV) [Bos taurus]; 0.01 mM for N-(4-[(E)-[(aminosulfonyl)imino]methyl]phenyl)acetamide (pH 7.4, 25°C, isozyme bCA IV) [Bos taurus]; 0.01 mM for N-[(1E)-(4-nitrophenyl)methylene]sulfamide (pH 7.4, 25°C, isozyme bCA IV) [Bos taurus]; 0.01 mM for N-[(1E)-(3-nitrophenyl)methylene]sulfamide (pH 7.4, 25°C, isozyme bCA IV) [Bos taurus]; 0.01 mM for (trifluoromethyl)sulfonylsulfamic acid (pH 7.4, 25°C, isozyme hCA I) [Homo sapiens]; 0.01 mM for N-(aminosulfonyl)-1,1,1-trifluoromethanesulfonamide (pH 7.4, 25°C, isozyme hCA I) [Homo sapiens]; 0.01 mM for N-(aminosulfonyl)-1,1,1-trichloromethanesulfonamide (pH 7.4, 25°C, isozyme hCA I) [Homo sapiens]; 0.01 mM for (trichloromethyl)sulfonylsulfamic acid (pH 7.4, 25°C, isozyme hCA I) [Homo sapiens]; 0.01 mM for N,N-dimethylimidodisulfuric diamide (pH 7.4, 25°C, isozyme hCA I) [Homo sapiens]; 0.01 mM for phenylsulfonylsulfamic acid (pH 7.4, 25°C, isozyme hCA I) [Homo sapiens]; 0.01 mM for N-(aminosulfonyl)benzenesulfonamide (pH 7.4, 25°C, isozyme hCA I) [Homo sapiens]; 0.01 mM for benzylsulfonylsulfamic acid (pH 7.4, 25°C, isozyme hCA I) [Homo sapiens]; 0.01 mM for N-(aminosulfonyl)-1-phenylmethanesulfonamide (pH 7.4, 25°C, isozyme hCA I) [Homo sapiens]; 0.01 mM for (4-fluorophenyl)sulfonylsulfamic acid (pH 7.4, 25°C, isozyme hCA I) [Homo sapiens]; 0.01 mM for N-(aminosulfonyl)-4-fluorobenzenesulfonamide (pH 7.4, 25°C, isozyme hCA I) [Homo sapiens]; 0.01 mM for (4-chlorophenyl)sulfonylsulfamic acid (pH 7.4, 25°C, isozyme hCA I) [Homo sapiens]; 0.01 mM for N-(aminosulfonyl)-4-chlorobenzenesulfonamide (pH 7.4, 25°C, isozyme hCA I) [Homo sapiens]; 0.01 mM for (4-bromophenyl)sulfonylsulfamic acid (pH 7.4, 25°C, isozyme hCA I) [Homo sapiens]; 0.01 mM for N-(aminosulfonyl)-4-bromobenzenesulfonamide (pH 7.4, 25°C, isozyme hCA I) [Homo sapiens]; 0.01 mM for N-(aminosulfonyl)-4-iodobenzenesulfonamide (pH 7.4, 25°C, isozyme hCA I) [Homo sapiens]; 0.01 mM for (4-methylphenyl)sulfonylsulfamic acid (pH 7.4, 25°C, isozyme hCA I) [Homo sapiens]; 0.01 mM for N-(aminosulfonyl)-4-methylbenzenesulfonamide (pH 7.4, 25°C, isozyme hCA I) [Homo sapiens]; 0.01 mM for N-[(1E)-(1-methyl-1H-pyrrol-2-yl)methylene]sulfamide (pH 7.4, 25°C, isozyme hCA I) [Homo sapiens]; 0.01 mM for N-[(1E)-(4-methoxyphenyl)methylene]sulfamide (pH 7.4, 25°C, isozyme hCA I) [Homo sapiens]; 0.01 mM for N-[(1E)-(4-nitrophenyl)methylene]sulfamide (pH 7.4, 25°C, isozyme hCA I) [Homo sapiens]; 0.01 mM for N-[(1E)-(3-nitrophenyl)methylene]sulfamide (pH 7.4, 25°C, isozyme hCA I) [Homo sapiens]; 0.01 mM for (nonafluorobutyl)sulfonylsulfamic acid (pH 7.4, 25°C, isozyme hCA II) [Homo sapiens]; 0.01 mM for N-(aminosulfonyl)-1,1,2,2,3,3,4,4,4-nonafluorobutane-1-sulfonamide (pH 7.4, 25°C, isozyme hCA II) [Homo sapiens]; 0.01 mM for (4-fluorophenyl)sulfonylsulfamic acid (pH 7.4, 25°C, isozyme hCA II) [Homo sapiens]; 0.01 mM for (4-chlorophenyl)sulfonylsulfamic acid (pH 7.4, 25°C, isozyme hCA II) [Homo sapiens]; 0.01 mM for (4-bromophenyl)sulfonylsulfamic acid (pH 7.4, 25°C, isozyme hCA II) [Homo sapiens]; 0.01 mM for (4-iodophenyl)sulfonylsulfamic acid (pH 7.4, 25°C, isozyme hCA II) [Homo sapiens]
Ki: 0.01 mM for (4-methylphenyl)sulfonylsulfamic acid (pH 7.4, 25°C, isozyme hCA II) [Homo sapiens]; 0.01 mM for (4-methoxyphenyl)sulfonylsulfamic acid (pH 7.4, 25°C, isozyme hCA II) [Homo sapiens]; 0.01 mM for N-(aminosulfonyl)-4-methoxybenzenesulfonamide (pH 7.4, 25°C, isozyme hCA II) [Homo sapiens]; 0.01 mM for N-(aminosulfonyl)-5-(dimethylamino)naphthalene-1-sulfonamide (pH 7.4, 25°C, isozyme hCA II) [Homo sapiens]; 0.02 mM for (4-methoxyphenyl)sulfonylsulfamic acid (pH 7.4, 25°C, isozyme bCA IV) [Bos taurus]; 0.02 mM for N-(aminosulfonyl)-4-methoxybenzenesulfonamide (pH 7.4, 25°C, isozyme bCA IV) [Bos taurus]; 0.02 mM for N-(aminosulfonyl)methanesulfonamide (pH 7.4, 25°C, isozyme hCA I) [Homo sapiens]; 0.02 mM for methylsulfonylsulfamic acid (pH 7.4, 25°C, isozyme hCA I) [Homo sapiens]; 0.02 mM for isopropylsulfonylsulfamic acid (pH 7.4, 25°C, isozyme hCA I) [Homo sapiens]; 0.02 mM for N-(aminosulfonyl)propane-2-sulfonamide (pH 7.4, 25°C, isozyme hCA I) [Homo sapiens]; 0.02 mM for N-[(1E)-phenylmethylene]sulfamide (pH 7.4, 25°C, isozyme hCA I) [Homo sapiens]; 0.02 mM for N-[(1E)-(4-methylphenyl)methylene]sulfamide (pH 7.4, 25°C, isozyme hCA I) [Homo sapiens]; 0.02 mM for (trifluoromethyl)sulfonylsulfamic acid (pH 7.4, 25°C, isozyme hCA II) [Homo sapiens]; 0.02 mM for N-(aminosulfonyl)-1,1,1-trifluoromethanesulfonamide (pH 7.4, 25°C, isozyme hCA II) [Homo sapiens]; 0.02 mM for N-(aminosulfonyl)-1,1,1-trichloromethanesulfonamide (pH 7.4, 25°C, isozyme hCA II) [Homo sapiens]; 0.02 mM for (trichloromethyl)sulfonylsulfamic acid (pH 7.4, 25°C, isozyme hCA II) [Homo sapiens]; 0.02 mM for phenylsulfonylsulfamic acid (pH 7.4, 25°C, isozyme hCA II) [Homo sapiens]; 0.02 mM for benzylsulfonylsulfamic acid (pH 7.4, 25°C, isozyme hCA II) [Homo sapiens]; 0.02 mM for N-(aminosulfonyl)-4-bromobenzenesulfonamide (pH 7.4, 25°C, isozyme hCA II) [Homo sapiens]; 0.02 mM for N-(aminosulfonyl)-4-iodobenzenesulfonamide (pH 7.4, 25°C, isozyme hCA II) [Homo sapiens]; 0.02 mM for N-(aminosulfonyl)-4-methylbenzenesulfonamide (pH 7.4, 25°C, isozyme hCA II) [Homo sapiens]; 0.03 mM for (heptadecafluorooctyl)sulfonylsulfamic acid (pH 7.4, 25°C, isozyme bCA IV) [Bos taurus]; 0.03 mM for N-(aminosulfonyl)-1,1,2,2,3,3,4,4,5,5,6,6,7,7,8,8,8-heptadecafluorooctane-1-sulfonamide (pH 7.4, 25°C, isozyme bCA IV) [Bos taurus]; 0.03 mM for N-(aminosulfonyl)-4-fluorobenzenesulfonamide (pH 7.4, 25°C, isozyme bCA IV) [Bos taurus]; 0.03 mM for (4-chlorophenyl)sulfonylsulfamic acid (pH 7.4, 25°C, isozyme bCA IV) [Bos taurus]; 0.03 mM for (4-bromophenyl)sulfonylsulfamic acid (pH 7.4, 25°C, isozyme bCA IV) [Bos taurus]; 0.03 mM for (4-iodophenyl)sulfonylsulfamic acid (pH 7.4, 25°C, isozyme bCA IV) [Bos taurus]; 0.03 mM for N-(aminosulfonyl)-4-iodobenzenesulfonamide (pH 7.4, 25°C, isozyme bCA IV) [Bos taurus]; 0.03 mM for (4-methylphenyl)sulfonylsulfamic acid (pH 7.4, 25°C, isozyme bCA IV) [Bos taurus]; 0.03 mM for N,N-dimethylamidimidodisulfuric acid (pH 7.4, 25°C, isozyme hCA I) [Homo sapiens]; 0.03 mM for N-(aminosulfonyl)methanesulfonamide (pH 7.4, 25°C, isozyme hCA II) [Homo sapiens]; 0.03 mM for N-(aminosulfonyl)-1-phenylmethanesulfonamide (pH 7.4, 25°C, isozyme hCA II) [Homo sapiens]; 0.03 mM for N-(aminosulfonyl)-4-fluorobenzenesulfonamide (pH 7.4, 25°C, isozyme hCA II) [Homo sapiens]; 0.03 mM for N-(aminosulfonyl)-4-chlorobenzenesulfonamide (pH 7.4, 25°C, isozyme hCA II) [Homo sapiens]; 0.03 mM for isopropylsulfonylsulfamic acid (pH 7.4, 25°C, isozyme hCA II) [Homo sapiens]; 0.04 mM for (nonafluorobutyl)sulfonylsulfamic acid (pH 7.4, 25°C, isozyme bCA IV) [Bos taurus]; 0.04 mM for N-(aminosulfonyl)-1,1,2,2,3,3,4,4,4-nonafluorobutane-1-sulfonamide (pH 7.4, 25°C, isozyme bCA IV) [Bos taurus]; 0.04 mM for (4-fluorophenyl)sulfonylsulfamic acid (pH 7.4, 25°C, isozyme bCA IV) [Bos taurus]; 0.04 mM for N-(aminosulfonyl)-4-chlorobenzenesulfonamide (pH 7.4, 25°C, isozyme bCA IV) [Bos taurus]; 0.04 mM for N-(aminosulfonyl)-4-bromobenzenesulfonamide (pH 7.4, 25°C, isozyme bCA IV) [Bos taurus]
Ki: 0.04 mM for N-(aminosulfonyl)-4-methylbenzenesulfonamide (pH 7.4, 25°C, isozyme bCA IV) [Bos taurus]; 0.04 mM for N-(aminosulfonyl)benzenesulfonamide (pH 7.4, 25°C, isozyme hCA II) [Homo sapiens]; 0.05 mM for (trifluoromethyl)sulfonylsulfamic acid (pH 7.4, 25°C, isozyme bCA IV) [Bos taurus]; 0.05 mM for (trichloromethyl)sulfonylsulfamic acid (pH 7.4, 25°C, isozyme bCA IV) [Bos taurus]; 0.05 mM for benzylsulfonylsulfamic acid (pH 7.4, 25°C, isozyme bCA IV) [Bos taurus]; 0.05 mM for N-(aminosulfonyl)-1-phenylmethanesulfonamide (pH 7.4, 25°C, isozyme bCA IV) [Bos taurus]; 0.05 mM for methylsulfonylsulfamic acid (pH 7.4, 25°C, isozyme hCA II) [Homo sapiens]; 0.05 mM for N-(aminosulfonyl)propane-2-sulfonamide (pH 7.4, 25°C, isozyme hCA II) [Homo sapiens]; 0.06 mM for phenylsulfonylsulfamic acid (pH 7.4, 25°C, isozyme bCA IV) [Bos taurus]; 0.06 mM for N,N-dimethylimidodisulfuric diamide (pH 7.4, 25°C, isozyme hCA II) [Homo sapiens]; 0.07 mM for N-(aminosulfonyl)-1,1,1-trifluoromethanesulfonamide (pH 7.4, 25°C, isozyme bCA IV) [Bos taurus]; 0.07 mM for N-(aminosulfonyl)-1,1,1-trichloromethanesulfonamide (pH 7.4, 25°C, isozyme bCA IV) [Bos taurus]; 0.07 mM for N,N-dimethylamidimidodisulfuric acid (pH 7.4, 25°C, isozyme bCA IV) [Bos taurus]; 0.07 mM for N,N-dimethylimidodisulfuric diamide (pH 7.4, 25°C, isozyme bCA IV) [Bos taurus]; 0.07 mM for N-(aminosulfonyl)benzenesulfonamide (pH 7.4, 25°C, isozyme bCA IV) [Bos taurus]; 0.07 mM for isopropylsulfonylsulfamic acid (pH 7.4, 25°C, isozyme bCA IV) [Bos taurus]; 0.07 mM for N,N-dimethylamidimidodisulfuric acid (pH 7.4, 25°C, isozyme hCA II) [Homo sapiens]; 0.09 mM for N-(aminosulfonyl)methanesulfonamide (pH 7.4, 25°C, isozyme bCA IV) [Bos taurus]; 0.1 mM for methylsulfonylsulfamic acid (pH 7.4, 25°C, isozyme bCA IV) [Bos taurus]; 0.1 mM for N-(aminosulfonyl)propane-2-sulfonamide (pH 7.4, 25°C, isozyme bCA IV) [Bos taurus]
Localisation: microsome [Bos taurus]
Source tissue: lung [Bos taurus]
Cloning: CA I and CAII cDNA expressed in Escherichia coli BL21 (DE3) [Homo sapiens]
Names used: bCA IV [Bos taurus]; CA [Homo sapiens, Bos taurus]; carbonic anhydrase [Homo sapiens, Bos taurus]; hCA I [Homo sapiens]; HCA II [Homo sapiens]

Casini, A.; Minicione, F.; Ilies, M.A.; Menabuoni, L.; Scozzafava, A.; Supuran, C.T. Carbonic anhydrase inhibitors: Synthesis and inhibition against isozymes I, II and IV of topically acting antiglaucoma sulfonamides incorporating cis-5-norbornene-endo-3-carboxy-2-carbxamido moieties (2001), J. Enzyme Inhib., 16, 113-123.
Organisms: Bos taurus
Natural substrates and products: H2CO3 <=> CO2 + H2O
Substrates and products: 4-nitrophenyl acetate + H2O <=> 4-nitrophenol + acetate
Inhibitors (-): 4-[cis-5-norbornene-endo-2,3-dicarboximidoethyl]-benzenesulfonamide; 4-[cis-5-norbornene-endo-2,3-dicarboximidomethyl]-benzenesulfonamide; 4-[cis-5-norbornene-endo-2,3-dicarboximido]-benzenesulfonamide; 4-[cis-5-norbornene-endo-3-carboxy-2-carboxamidoethyl]-benzenesulfonamide; 4-[cis-5-norbornene-endo-3-carboxy-2-carboxamidomethyl]-benzenesulfonamide; 4-[cis-5-norbornene-endo-3-carboxy-2-carboxamido]-benzenesulfonamide; 5-[cis-5-norbornene-endo-2,3-dicarboximido]-1,3,4-thiadiazole-2-sulfonamide; 5-[cis-5-norbornene-endo-3-carboxy-2-carboxamido]-1,3,4-thiadiazole-2-sulfonamide; brinzolamide; dorzolamide
Localisation: microsome
Source tissue: lung
Cloning: CA I and CA II cDNA expressed in Escherichia coli BL21 (DE3)
Names used: bCA IV; CA IV; carbonic anhydrase IV

Chazalette, C.; Riviere-Baudet, M.; Scozzafava, A.; Abate, F.; Maarouf, Z.B.; Supuran, C.T.; Carbonic anhydrase inhibitors, interaction of boron derivatives with isozymes I and II: A new binding site for hydrophobic inhibitors at the entrance of the active site as shown by docking studies (2001), J. Enzyme Inhib., 16, 125-133.
Organisms: Homo sapiens
Natural substrates and products: H2CO3 <=> CO2 + H2O
Substrates and products: 4-nitrophenyl acetate + H2O <=> 4-nitrophenol + acetate
Metals and ions: Zn2+ (zinc-metalloenzyme)
Inhibitors (-): 4-toluenesulfonamide; dimethylsilyl para-toluenesulfonamidoborane; dimethylsilyl-diphenylaminoborane; dimethylsilyl-N-methyl-N-phenylaminoborane; dimethylsilylaminoborane; dimethylsilylboronic acid; dimethylsilylfluoroborane; dimethylsilylsulfonamidoborane; PH2BOH; sulfanilamide
Cloning: cDNA expressed in Escherichia coli BL21 (DE3)
Names used: CA I; CA II; HCA; human carbonic anhydrase; human carbonic anhydrase isoenzyme I; human carbonic anhydrase isoenzyme II

Chazalette, C.; Riviere-Baudet, M.; Supuran, C.T.; Scozzafava, A. Carbonic anhydrase inhibitors: Allylsulfonamide, styrene sulfonamide, N-allyl sulfonamides and some of their Si, Ge and B derivatives (2001), J. Enzyme Inhib., 16, 475-489.
Organisms: Homo sapiens
Natural substrates and products: H2CO3 <=> CO2 + H2O
Substrates and products: 4-nitrophenyl acetate + H2O <=> 4-nitrophenol + acetate
Inhibitors (-): 3-phenylprop-2-ene-1-sulfonamide; 3-tributylgermylpropanamine; 3-triethylgermylpropanamine; 3-triethylsilylpropanamine; 3-triphenylgermylpropanamine; 3-[9-borabicyclo[1.3.3.]nonane]-1-bromopropane; 3-[9-borabicyclo[1.3.3.]nonane]-1-propylsulfonic acid sodium salt; allylamine hydrochloride; allylsulfonamide; allylsulfonamide hydrochloride; allylsulfonyl chloride; N,N'-bis(benzylsulfonyl)allylamine; N,N'-bis(styrenesulfonyl)allylamine; N-(allylsulfonyl)allylamine; N-(allysulfonyl)-3-triethylsilylpropanamine; N-(benzylsulfonyl)-3-tributylgermylpropanamine; N-(benzylsulfonyl)-3-triethylsilylpropanamine; N-(benzylsulfonyl)allylamine; N-(dimesilylboro)allylsulfonamide; N-(styrenesulfonyl)-3-triethylsilylpropanamine; N-(trans-styrenesulfonyl)allylamine; N-allyl-1-phenylmethanesulfonamide; N-allylsulfonyl-3-[9-borabicyclo[1.3.3.]nonane]propanamine; N-trimethylsilylallylsulfonamide; prop-2-ene-1-sulfonamide
Cloning: expressed in Escherichia coli BL21 (DE3)
Names used: CA; CAI; CAII; carbonic anhydrase

Ul-Hassan, M.; Scozzafava, A.; Chohan, Z.H.; Supuran, C.T. Carbonic anhydrase inhibitors: Metal complexes of a sulfanilamide derived schiff base and their interaction with isozymes I, II and IV (2001), J. Enzyme Inhib., 16, 499-505.
Organisms: Bos taurus, Homo sapiens
Natural substrates and products: H2CO3 <=> CO2 + H2O [Homo sapiens, Bos taurus]
Substrates and products: 4-nitrophenyl acetate + H2O <=> 4-nitrophenol + acetate [Homo sapiens, Bos taurus]
Metals and ions: Zn2+ (zinc enzyme) [Homo sapiens, Bos taurus]
Inhibitors (-): 4-Aminobenzenesulfonamide [Bos taurus, Homo sapiens]; N-salicylidene-sulfanilic acid amide [Bos taurus, Homo sapiens]; N-salicylidene-sulfanilic acid amide cobalt acetate complex [Bos taurus, Homo sapiens]; N-salicylidene-sulfanilic acid amide cobalt chloride complex [Bos taurus, Homo sapiens]; N-salicylidene-sulfanilic acid amide cobalt nitrate complex [Bos taurus, Homo sapiens]; N-salicylidene-sulfanilic acid amide cobalt sulfate complex [Bos taurus, Homo sapiens]; N-salicylidene-sulfanilic acid amide copper chloride complex [Bos taurus, Homo sapiens]; N-salicylidene-sulfanilic acid amide copper nitrate complex [Bos taurus, Homo sapiens]; N-salicylidene-sulfanilic acid amide nickel acetate complex [Bos taurus, Homo sapiens]; N-salicylidene-sulfanilic acid amide nickel chloride complex [Bos taurus, Homo sapiens]; N-salicylidene-sulfanilic acid amide nickel nitrate complex [Bos taurus, Homo sapiens]; N-salicylidene-sulfanilic acid amide nickel sulfate complex [Bos taurus, Homo sapiens]
Ki: 0.000013 mM for N-salicylidene-sulfanilic acid amide copper chloride complex (pH 7.4, 25°C, isozyme hCA II) [Homo sapiens]; 0.000015 mM for N-salicylidene-sulfanilic acid amide copper nitrate complex (pH 7.4, 25°C, isozyme hCA II) [Homo sapiens]; 0.000022 mM for N-salicylidene-sulfanilic acid amide cobalt sulfate complex (pH 7.4, 25°C, isozyme hCA II) [Homo sapiens]; 0.000023 mM for N-salicylidene-sulfanilic acid amide cobalt acetate complex (pH 7.4, 25°C, isozyme hCA II) [Homo sapiens]; 0.000024 mM for N-salicylidene-sulfanilic acid amide cobalt chloride complex (pH 7.4, 25°C, isozyme hCA II) [Homo sapiens]; 0.000025 mM for N-salicylidene-sulfanilic acid amide cobalt nitrate complex (pH 7.4, 25°C, isozyme hCA II) [Homo sapiens]; 0.000036 mM for N-salicylidene-sulfanilic acid amide nickel sulfate complex (pH 7.4, 25°C, isozyme hCA II) [Homo sapiens]; 0.000037 mM for N-salicylidene-sulfanilic acid amide nickel acetate complex (pH 7.4, 25°C, isozyme hCA II) [Homo sapiens]; 0.000039 mM for N-salicylidene-sulfanilic acid amide nickel nitrate complex (pH 7.4, 25°C, isozyme hCA II) [Homo sapiens]; 0.000039 mM for N-salicylidene-sulfanilic acid amide nickel chloride complex (pH 7.4, 25°C, isozyme hCA II) [Homo sapiens]; 0.000072 mM for N-salicylidene-sulfanilic acid amide cobalt sulfate complex (pH 7.4, 25°C, isozyme bCA IV) [Bos taurus]; 0.000073 mM for N-salicylidene-sulfanilic acid amide cobalt nitrate complex (pH 7.4, 25°C, isozyme bCA IV) [Bos taurus]; 0.000073 mM for N-salicylidene-sulfanilic acid amide cobalt acetate complex (pH 7.4, 25°C, isozyme bCA IV) [Bos taurus]; 0.000078 mM for N-salicylidene-sulfanilic acid amide cobalt chloride complex (pH 7.4, 25°C, isozyme bCA IV) [Bos taurus]; 0.00008 mM for N-salicylidene-sulfanilic acid amide copper nitrate complex (pH 7.4, 25°C, isozyme bCA IV) [Bos taurus]; 0.000083 mM for N-salicylidene-sulfanilic acid amide copper chloride complex (pH 7.4, 25°C, isozyme bCA IV) [Bos taurus]; 0.000102 mM for N-salicylidene-sulfanilic acid amide nickel nitrate complex (pH 7.4, 25°C, isozyme bCA IV) [Bos taurus]; 0.000105 mM for N-salicylidene-sulfanilic acid amide nickel chloride complex (pH 7.4, 25°C, isozyme bCA IV) [Bos taurus]; 0.000106 mM for N-salicylidene-sulfanilic acid amide nickel sulfate complex (pH 7.4, 25°C, isozyme bCA IV) [Bos taurus]; 0.000108 mM for N-salicylidene-sulfanilic acid amide nickel acetate complex (pH 7.4, 25°C, isozyme bCA IV) [Bos taurus]; 0.00021 mM for N-salicylidene-sulfanilic acid amide copper chloride complex (pH 7.4, 25°C, isozyme hCA I) [Homo sapiens]; 0.00024 mM for N-salicylidene-sulfanilic acid amide copper nitrate complex (pH 7.4, 25°C, isozyme hCA I) [Homo sapiens]; 0.0003 mM for 4-Aminobenzenesulfonamide (pH 7.4, 25°C, isozyme hCA II) [Homo sapiens]; 0.00032 mM for N-salicylidene-sulfanilic acid amide cobalt nitrate complex (pH 7.4, 25°C, isozyme hCA I) [Homo sapiens]; 0.00033 mM for N-salicylidene-sulfanilic acid amide cobalt chloride complex (pH 7.4, 25°C, isozyme hCA I) [Homo sapiens]; 0.00033 mM for N-salicylidene-sulfanilic acid amide cobalt acetate complex (pH 7.4, 25°C, isozyme hCA I) [Homo sapiens]; 0.00035 mM for N-salicylidene-sulfanilic acid amide cobalt sulfate complex (pH 7.4, 25°C, isozyme hCA I) [Homo sapiens]; 0.00041 mM for N-salicylidene-sulfanilic acid amide (pH 7.4, 25°C, isozyme hCA II) [Homo sapiens]; 0.00042 mM for N-salicylidene-sulfanilic acid amide (pH 7.4, 25°C, isozyme bCA IV) [Bos taurus]; 0.00054 mM for N-salicylidene-sulfanilic acid amide nickel chloride complex (pH 7.4, 25°C, isozyme hCA I) [Homo sapiens]; 0.00055 mM for N-salicylidene-sulfanilic acid amide nickel acetate complex (pH 7.4, 25°C, isozyme hCA I) [Homo sapiens]; 0.00055 mM for N-salicylidene-sulfanilic acid amide nickel sulfate complex (pH 7.4, 25°C, isozyme hCA I) [Homo sapiens]; 0.00056 mM for N-salicylidene-sulfanilic acid amide nickel nitrate complex (pH 7.4, 25°C, isozyme hCA I) [Homo sapiens]; 0.003 mM for 4-Aminobenzenesulfonamide (pH 7.4, 25°C, isozyme bCA IV) [Bos taurus]
Ki: 0.02 mM for 4-Aminobenzenesulfonamide (pH 7.4, 25°C, isozyme hCA I) [Homo sapiens]; 0.03 mM for N-salicylidene-sulfanilic acid amide (pH 7.4, 25°C, isozyme hCA I) [Homo sapiens]
Localisation: microsome [Bos taurus]
Source tissue: lung [Bos taurus]
Cloning: CA I and CA II cDNAs expressed in Escherichia coli BL21 (DE3) [Homo sapiens, Bos taurus]
Names used: bCA IV [Bos taurus]; carbonic anhydrase [Homo sapiens, Bos taurus]; carbonic anhydrase isozyme I [Homo sapiens]; carbonic anhydrase isozyme II [Homo sapiens]; carbonic anhydrase isozyme IV [Homo sapiens, Bos taurus]